DNA excision repair protein ERCC-6
KEGG ortholog K10841
Symbol: ERCC6, CSB, RAD26

[Pathways]
- Nucleotide excision repair (map03420)

[Diseases]
- Cockayne syndrome (H00076)
- Disorders of nucleotide excision repair (H00403)
- Premature ovarian failure (H00627)
- Age-related macular degeneration (H00821)
- UV-sensitive syndrome (H02131)
- Cerebro-oculo-facio-skeletal syndrome (H02570)

[Functional classification]
- KEGG Orthology (KO) > Brite Hierarchies > Protein families: genetic information processing > Chromosome and associated proteins
- KEGG Orthology (KO) > Brite Hierarchies > Protein families: genetic information processing > DNA repair and recombination proteins
- Chromosome and associated proteins > Eukaryotic type > Chromatin remodeling factors > B-WICH complex
- DNA repair and recombination proteins > Eukaryotic type > SSBR (single strand breaks repair) > NER (nucleotide excision repair) > TCR (transcription coupled repair) factors > Other TCR factor

[Genes in model organisms]
- Homo sapiens (human): ERCC6
- Mus musculus (house mouse): Ercc6
- Caenorhabditis elegans (nematode): csb-1
- Saccharomyces cerevisiae (budding yeast): RAD26
- Arabidopsis thaliana (thale cress): CHR8
- Rattus norvegicus (rat): Ercc6
- Danio rerio (zebrafish): ercc6
- Schizosaccharomyces pombe (fission yeast): rhp26
- Oryza sativa japonica (Japanese rice): CSB, 4326574

[References]
- Anindya R et al. A ubiquitin-binding domain in Cockayne syndrome B required for transcription-coupled nucleotide excision repair. Mol Cell 38:637-48 (2010) doi:10.1016/j.molcel.2010.04.017
